Relations of Homo sapiens RGS9 in INOH, through Pathway Commons
These relations were computed from reaction records, so a cited paper may support only one of the underlying steps. Where INOH names a whole class, such as kinases, every member is listed, tested or not.

RGS9 is in a complex with GNAI1 [PMID 14762218]; GNAI2 [PMID 14762218]; GNAQ [PMID 14762218]; GNAS [PMID 14762218].